Pathway figure: Model diagram of TXYF mechanism pathway on D-IBS
Paper: How Tongxie-Yaofang Regulates Intestinal Synaptic Plasticity by Activating Enteric Glial Cells and NGF/TrkA Pathway in Diarrhea-Predominant Irritable Bowel Syndrome Rats. Xiaofang Lu, et al. Drug Des Devel Ther. 2023;17(16):NA. PMC10544122, F10
Possible Homo sapiens genes, matched automatically to the figure's text: NGF, FYN, SYNM, PSD, PISD, FBXL15, GRIN1, GRIN2A, GRIN2B, GRIN2C, GRIN2D, GRIN3A, GRIN3B, NTRK1

Caption: The model diagram of TXYF mechanism pathway on D-IBS. TXYF could inhibit EGC activation and NGF/TrkA signaling pathway, then affect neural synaptic plasticity to alleviate intestinal hypersensitivity in D-IBS.
